Organism: Pseudomonas entomophila (strain DSM 28517 / CCUG 61470 / CECT 7985 / L48)

Member: tRNA-cytidine(32) 2-sulfurtransferase, gene ttcA (PSEEN1350), UniProt Q1IDN2, EC 2.8.1.-
  cytidine(32) in tRNA + S-sulfanyl-L-cysteinyl-[cysteine desulfurase] + AH2 + ATP => 2-thiocytidine(32) in tRNA + L-cysteinyl-[cysteine desulfurase] + A + AMP + diphosphate + H(+) [RHEA:57048]
  Cofactors: Mg(2+), [4Fe-4S] cluster
  Location: Cytoplasm
  Evidence for the pathway: by sequence model

Pathway: tRNA modification in Pseudomonas entomophila (strain DSM 28517 / CCUG 61470 / CECT 7985 / L48).
